A drug

## Properties
  Formula: C19H16F2N3O5. Na
  Exact mass: 427.0956
  Mol weight: 427.33

## Efficacy
  Antiviral, HIV integrase inhibitor

## Diseases
  HIV-1 infection

## Targets
  HIV-1 integrase

## Pathways of the targets
  Viral genome structure (ko03230)
  Viral replication (ko03240)
  Viral life cycle - HIV-1 (ko03250)

## Metabolism
  Enzyme: UGT1A1; UGT1A9

## Class
  Antiviral
  DG03107  Anti-HIV agent
  DG03135  HIV integrase inhibitor
  Metabolizing enzyme substrate
  DG02924  UGT substrate
  DG03183  UGT1A1 substrate
  DG03188  UGT1A9 substrate

Name of this drug: Cabotegravir sodium (JAN/USAN)
KEGG drug D10549
Also called: Vocabria (TN)

## Classification
  Anatomical Therapeutic Chemical (ATC) classification > J ANTIINFECTIVES FOR SYSTEMIC USE > J05 ANTIVIRALS FOR SYSTEMIC USE > J05A DIRECT ACTING ANTIVIRALS > J05AJ Integrase inhibitors > J05AJ04 Cabotegravir
  USP drug classification > Antivirals > Anti-HIV Agents, Integrase Inhibitors (INSTI) > Cabotegravir
  Therapeutic category of drugs in Japan > 6  Agents against pathologic organisms and parasites > 62  Chemotherapeutics > 625  Antivirals > 6250  Antivirals
  Drug groups > Antiviral > DG03107  Anti-HIV agent > DG03135  HIV integrase inhibitor > DG01628  Cabotegravir
  Drug groups > Metabolizing enzyme substrate > DG02924  UGT substrate > DG03183  UGT1A1 substrate > DG01628  Cabotegravir
  Drug groups > Metabolizing enzyme substrate > DG02924  UGT substrate > DG03188  UGT1A9 substrate > DG01628  Cabotegravir
  Drug classes > Antiviral > DG03107  Anti-HIV agent
  Antimicrobials > Antivirals > Genome replication inhibitor > HIV integrase inhibitor
  New drug approvals in Europe [br08329.html] > European public assessment reports (EPAR) authorised medicine
  New drug approvals in Japan [br08318.html] > Drugs with new active ingredients
  New drug approvals in the USA, Europe and Japan [br08328.html] > Approval dates by FDA, EMA and PMDA
  Drug metabolizing enzymes and transporters [br08309.html] > Drug metabolizing enzymes

## Comment
  Therapeutic category: 6250
  ATC code: J05AJ04
  Chemical structure group: DG01628
  Product (DG01628): D10548<JP/US> D10549<JP/US>
  Product (mixture): D11966<US>

## Cross-references
  CAS: 1051375-13-3
  PubChem: 254741511
  ChEBI: 172948
